Transcriptional Regulatory Networks (TRNs) based on DE pcRNAs common to KLF4KD and MXD4KD cells, in association with lncRNAs
Deciphering “Immaturity-Stemness” in Human Epidermal Stem Cells at the Levels of Protein-Coding and Non-Coding Genomes: A Prospective Computational Approach. Tatiana Vinasco-Sandoval, et al. Int J Mol Sci. 2024 Mar;25(6). PMC10970410, F8

Transcriptional Regulatory Networks (TRNs) based on DE pcRNAs common to KLF4KD and MXD4KD cells, in association with lncRNAs. (A) Coregulatory network of 47 regulons (47 lncRNAs associated to 82 pcRNAs) and their corresponding enriched pathways terms. (B) Coregulatory network of 10 regulons (10 lncRNAs associated to 22 pcRNAs) and their enriched pathways terms

Possible Homo sapiens genes, matched automatically to the figure's text: ZNF528-AS1, SPRR4, PRR9, LINC02910, LCP1, LINC00702, CD226, HS3ST3A1, LINC02889, LINC02154, ADCY4, PLA2G4C, PPP1R3C, BMPER, JAM2, NTNG1, ATOH8, CARMN, BDNF, PLCB4, CHSY3, SELPLG, PURPL, ITGA1, GUCY1A2, FAT4, PRKD1, DNM3OS, WNT5B, TPM1, FAM238C, MRAS, RORA, FLNC, BGN, DTNA, MMP16, RGS4, XYLT1, ST3GAL1, FGF7, FN1, SCUBE3, CDH2, CCND1, THBS1-IT1, TLN2, SWINGN, KALRN, MIR503HG, ADAMTS14, IL6, CHST2, LINC00680, VIM, WWC1, TGFB2, FGF1, PITX2, IDS, EDN1, CCN2, CACNA1A, FZD8, PTX3, OXTR, LINC02984, C2CD4D-AS1, RUNDC3A-AS1, SCN8A, GDNF, NR4A3, HAS2, TAGLN, APOL6, CD27-AS1, SNTB1, BAMBI, JUN, IRF5, GBP2, GBP4, LINC00887, TLR1, CX3CL1, ID4, COPB2-DT, LIPT2-AS1, CYP4F11, CDKN3, CEP70, CCNB2, SFTA1P, SPC24, NEK2, LINC02454, BLVRB, CDC25C, GSTA4, MGST1, CENPH, HAUS4, PTTG1, GSTO2, H2BC12, PPP2R5A, RPA3, DHRS4-AS1, CPS1, ALDOC, CA9
